MNXR194188: reaction in the MetaNetX namespace

Reaction: (13Z)-docosenoyl-CoA + (4R)-hydroxysphinganine = H(+) + N-(13Z-docosenoyl)-4R-hydroxysphinganine + CoA
Mass and charge balanced.

The same reaction in each source database:
- Rhea 64052: (13Z)-docosenoyl-CoA + (4R)-hydroxysphinganine = N-(13Z-docosenoyl)-4R-hydroxysphinganine + CoA + H(+)
